A compound

## Reactions
- alpha-Kdo-(2->8)-alpha-Kdo-(2->4)-alpha-Kdo-(2->6)-lipid IVA + CMP-3-deoxy-D-manno-octulosonate <=> this compound + CMP (R09765, EC 2.4.99.15)

The compound described above: alpha-Kdo-(2->8)-[alpha-Kdo-(2->4)]-alpha-Kdo-(2->4)-alpha-Kdo-(2->6)-lipid IVA
KEGG compound C19876
